Caption: Proposed signaling mechanism of the IL-7 pathway. Signaling model of IL-7Rα–IL-7–γc interactions indicating preassembly of the IL-7Rα homodimer and IL-7Rα–γc heterodimer from cell biological studies (, ). There are no structures of the IL-7Rα–γc heterodimer or the IL-7Rα–IL-7–γc ternary complex. The distance between the D2 domains of IL-7Rα and γc was an average of the γc structures with IL-2 [PDB ID code 2bfi (); PDB ID code 2erj ()] and IL-4 [PDB ID code 3bpl ()].
Paper: Structural reorganization of the interleukin-7 signaling complex. Craig A. McElroy, et al. Proc Natl Acad Sci U S A. 2012 Feb 14;109(7):2503-2508. PMC3289338, F3
Pathway figure: Proposed signaling mechanism of the IL-7 pathway
